# References for The Synthetic Pillararene-based Unimolecular Tubular Channel (PUC) Family (TC 1.D.103)

Chen, J.Y., W.W. Haoyang, M. Zhang, G. Wu, Z.T. Li, and J.L. Hou. (2018). A synthetic channel that efficiently inserts into mammalian cell membranes and destroys cancer cells. Faraday Discuss. [Epub: Ahead of Print]
Hurdle, J.G., A.J. O''Neill, I. Chopra, and R.E. Lee. (2011). Targeting bacterial membrane function: an underexploited mechanism for treating persistent infections. Nat. Rev. Microbiol. 9: 62-75.
Xin, P., H. Kong, Y. Sun, L. Zhao, H. Fang, H. Zhu, T. Jiang, J. Guo, Q. Zhang, W. Dong, and C.P. Chen. (2019). Artificial K Channels Formed by Pillararene-Cyclodextrin Hybrid Molecules: Tuning Cation Selectivity and Generating Membrane Potential. Angew Chem Int Ed Engl. [Epub: Ahead of Print]